Automatic matches of the figure's words to Homo sapiens gene names (unchecked): CCR2, CCL2, MYD88, STAT3, TLR4

Caption: Schematic summarizing the underlying mechanism by which glucocorticoids regulate the CCL2-CCR2 axis and induce monocyte dysfunction in severe pneumonia among ICH. Severe pneumonia in ICH results in reduced classical monocyte subsets, such as Ly6C+CCR2+, associated with a poor prognosis. The glucocorticoid-mediated GR/STAT3 interaction downregulates CCL2 expression through PA-LPS/TLR4/PI3K/AKT/STAT pathway interference, impairing monocyte migration and bacterial clearance
Paper: Glucocorticoid-mediated suppression of the CCL2-CCR2 axis drives monocyte dysfunction in severe pneumonia among immunocompromised hosts. Zhongshu Kuang, et al. Respir Res. 2025 Nov 26;26(NA). PMC12751247, F9
Pathway figure: Schematic summarizing the underlying mechanism by which glucocorticoids regulate the CCL2-CCR2 axis and induce monocyte dysfunction in severe pneumonia among ICH
